Compound: Coumermycin D
KEGG compound C12480

Properties:
- Formula: C43H49N3O18
- Exact mass: 895.3011
- Mol weight: 895.86

Reactions:
- Coumermic acid + 2 dTDP-5-dimethyl-L-lyxose + 2 S-Adenosyl-L-methionine <=> Coumermycin D + 2 dTDP + 2 S-Adenosyl-L-homocysteine (R06767)
- Coumermycin D + 2 Pyrrole-2-carbonyl-[pcp] <=> Coumermycin A1 (R06768)

Pathways:
- Novobiocin biosynthesis (map00401)
- Biosynthesis of secondary metabolites (map01110)

Classification:
- Glycosides > O-glycosides > Coumarin glycosides

Cross-references:
- PubChem: 582870
- ChEBI: 31434
- NIKKAJI: J1.844.293K
